Organism: Homo sapiens
Source: HPA subcellular, additional location

Members (3):
PPP3CA, PPP3CB, PPP3CC

Category: Calyx;Nucleoplasm